A human disease entry

Pathogens:
* Influenza A virus (A/goose/Guangdong/1/1996(H5N1))
* Influenza A virus (A/Shanghai/02/2013(H7N9))

Name of this disease: Avian influenza
KEGG disease H00399
Also called: Bird flu; H5N1 flu
Category: Viral infectious disease

Avian influenza is an infectious disease caused by Influenzavirus A that belongs to the genus Alphainfluenzavirus in the Orthomyxoviridae family of -ssRNA virus. Influenzavirus A viruses are species specific and rarely cross the species barrier. However, subtypes H5, H7, and H9 have caused sporadic infections in humans, mostly as a result of direct contact with infected birds. H5N1 high pathogenicity avian influenza virus causes a rapid onset of severe viral pneumonia and is highly fatal.

Disease pathway maps:
* Influenza A (hsa05164)

Classification:
* Human diseases in ICD-11 classification > 01 Certain infectious or parasitic diseases > Influenza > 1E31  Influenza due to identified zoonotic or pandemic influenza virus
* Genome-based classification of infectious diseases > Viral infections > Infections caused by -ssRNA viruses
* Infectious diseases by law in Japan [br08406.html]
* Specified pathogens by law in Japan [br08416.html]

Cross-references:
* ICD-11: 1E31
* MeSH: D005585
* MedlinePlus: 007263

References:
* Chmielewski R and Swayne DE. Avian influenza: public health and food safety concerns. Annu Rev Food Sci Technol 2:37-57 (2011) doi:10.1146/annurev-food-022510-133710
* Alexander DJ. An overview of the epidemiology of avian influenza. Vaccine 25:5637-44 (2007) doi:10.1016/j.vaccine.2006.10.051
